Automatic matches of the figure's words to Homo sapiens gene names (unchecked): ASB1, ALAS2, SERPINB2, PRDX2, SERPINE1

Caption: The pathway of Trp biosynthesis. Enzymes involved in the biosynthesis of Trp.
Paper: The Biosynthetic Pathways for Shikimate and Aromatic Amino Acids in Arabidopsis thaliana. Vered Tzin, et al. Arabidopsis Book. 2010;8:e0132. PMC3244902, F6
Pathway figure: The pathway of Trp biosynthesis
